Dexamethasone (part 13 of 41)
Homo sapiens, Comparative Toxicogenomics Database, MeSH D003907

- monobutyl phthalate inhibits the reaction [Dexamethasone results in increased expression of FASN mRNA] (PMID 34273429)
- Orlistat inhibits the reaction [[Rosiglitazone co-treated with TF protein co-treated with INS protein co-treated with Dexamethasone co-treated with 1-Methyl-3-isobutylxanthine co-treated with Hydrocortisone co-treated with Triiodothyronine] results in increased expression of FASN mRNA] (PMID 33476690)
- [Rosiglitazone co-treated with TF protein co-treated with INS protein co-treated with Dexamethasone co-treated with 1-Methyl-3-isobutylxanthine co-treated with Hydrocortisone co-treated with Triiodothyronine] results in increased expression of FASN mRNA (PMID 33476690)
- Rosmarinic Acid inhibits the reaction [[Rosiglitazone co-treated with TF protein co-treated with INS protein co-treated with Dexamethasone co-treated with 1-Methyl-3-isobutylxanthine co-treated with Hydrocortisone co-treated with Triiodothyronine] results in increased expression of FASN mRNA] (PMID 33476690)
- [Vitamin D co-treated with bisphenol A co-treated with 1-Methyl-3-isobutylxanthine co-treated with Dexamethasone co-treated with INS protein] affects the expression of FASN mRNA (PMID 33836827)
- [INS protein co-treated with Dexamethasone co-treated with 1-Methyl-3-isobutylxanthine co-treated with Indomethacin co-treated with bisphenol A] results in decreased expression of FASTKD2 mRNA (PMID 28628672)
- [INS protein co-treated with Dexamethasone co-treated with 1-Methyl-3-isobutylxanthine co-treated with Indomethacin co-treated with bisphenol A] results in decreased expression of FAT1 mRNA (PMID 28628672)
- [INS protein co-treated with Dexamethasone co-treated with 1-Methyl-3-isobutylxanthine co-treated with Indomethacin co-treated with bisphenol F] results in decreased expression of FAT1 mRNA (PMID 28628672)
- [INS protein co-treated with Dexamethasone co-treated with 1-Methyl-3-isobutylxanthine co-treated with Indomethacin co-treated with bisphenol A] results in increased expression of FAXDC2 mRNA (PMID 28628672)
- [INS protein co-treated with Dexamethasone co-treated with 1-Methyl-3-isobutylxanthine co-treated with Indomethacin co-treated with bisphenol A] results in increased expression of FBLN1 mRNA (PMID 28628672)
- [INS protein co-treated with Dexamethasone co-treated with 1-Methyl-3-isobutylxanthine co-treated with Indomethacin co-treated with bisphenol F] results in increased expression of FBLN1 mRNA (PMID 28628672)
- [INS protein co-treated with Dexamethasone co-treated with 1-Methyl-3-isobutylxanthine co-treated with Indomethacin co-treated with bisphenol A] results in decreased expression of FBN2 mRNA (PMID 28628672)
- [INS protein co-treated with Dexamethasone co-treated with 1-Methyl-3-isobutylxanthine co-treated with Indomethacin co-treated with bisphenol F] results in decreased expression of FBN2 mRNA (PMID 28628672)
- [INS protein co-treated with Dexamethasone co-treated with 1-Methyl-3-isobutylxanthine co-treated with Indomethacin] results in increased expression of FBN2 mRNA (PMID 28628672)
- [INS protein co-treated with Dexamethasone co-treated with 1-Methyl-3-isobutylxanthine co-treated with Indomethacin co-treated with bisphenol A] results in increased expression of FBXL14 mRNA (PMID 28628672)
- [INS protein co-treated with Dexamethasone co-treated with 1-Methyl-3-isobutylxanthine co-treated with Indomethacin co-treated with bisphenol S] results in decreased expression of FBXL15 mRNA (PMID 28628672)
- [INS protein co-treated with Dexamethasone co-treated with 1-Methyl-3-isobutylxanthine co-treated with Indomethacin co-treated with bisphenol A] results in increased expression of FBXL3 mRNA (PMID 28628672)
- [INS protein co-treated with Dexamethasone co-treated with 1-Methyl-3-isobutylxanthine co-treated with Indomethacin co-treated with bisphenol A] results in increased expression of FBXL7 mRNA (PMID 28628672)
- [INS protein co-treated with Dexamethasone co-treated with 1-Methyl-3-isobutylxanthine co-treated with Indomethacin co-treated with bisphenol A] results in increased expression of FBXO3 mRNA (PMID 28628672)
- [INS protein co-treated with Dexamethasone co-treated with 1-Methyl-3-isobutylxanthine co-treated with Indomethacin co-treated with bisphenol A] results in increased expression of FBXO4 mRNA (PMID 28628672)
- [INS protein co-treated with Dexamethasone co-treated with 1-Methyl-3-isobutylxanthine co-treated with Indomethacin co-treated with bisphenol A] results in decreased expression of FBXO41 mRNA (PMID 28628672)
- [INS protein co-treated with Dexamethasone co-treated with 1-Methyl-3-isobutylxanthine co-treated with Indomethacin co-treated with bisphenol F] results in increased expression of FBXO46 mRNA (PMID 28628672)
- [INS protein co-treated with Dexamethasone co-treated with 1-Methyl-3-isobutylxanthine co-treated with Indomethacin co-treated with bisphenol A] results in increased expression of FBXO8 mRNA (PMID 28628672)
- [INS protein co-treated with Dexamethasone co-treated with 1-Methyl-3-isobutylxanthine co-treated with Indomethacin co-treated with bisphenol A] results in increased expression of FBXW5 mRNA (PMID 28628672)
- [INS protein co-treated with Dexamethasone co-treated with 1-Methyl-3-isobutylxanthine co-treated with Indomethacin co-treated with bisphenol F] results in increased expression of FBXW5 mRNA (PMID 28628672)
- [INS protein co-treated with Dexamethasone co-treated with 1-Methyl-3-isobutylxanthine co-treated with Indomethacin co-treated with bisphenol F] results in decreased expression of FCGBP mRNA (PMID 28628672)
- [INS protein co-treated with Dexamethasone co-treated with 1-Methyl-3-isobutylxanthine co-treated with Indomethacin co-treated with bisphenol S] results in decreased expression of FCGBP mRNA (PMID 28628672)
- [INS protein co-treated with Dexamethasone co-treated with 1-Methyl-3-isobutylxanthine co-treated with Indomethacin co-treated with bisphenol A] results in increased expression of FCGRT mRNA (PMID 28628672)
- [INS protein co-treated with Dexamethasone co-treated with 1-Methyl-3-isobutylxanthine co-treated with Indomethacin co-treated with bisphenol F] results in increased expression of FCGRT mRNA (PMID 28628672)
- [INS protein co-treated with Dexamethasone co-treated with 1-Methyl-3-isobutylxanthine co-treated with Indomethacin co-treated with bisphenol F] results in increased expression of FCHO2 mRNA (PMID 28628672)
- [INS protein co-treated with Dexamethasone co-treated with 1-Methyl-3-isobutylxanthine co-treated with Indomethacin co-treated with bisphenol F] results in decreased expression of FDPSP2 mRNA (PMID 28628672)
- [INS protein co-treated with Dexamethasone co-treated with 1-Methyl-3-isobutylxanthine co-treated with Indomethacin co-treated with bisphenol F] results in increased expression of FEM1A mRNA (PMID 28628672)
- [INS protein co-treated with Dexamethasone co-treated with 1-Methyl-3-isobutylxanthine co-treated with Indomethacin co-treated with bisphenol S] results in increased expression of FEM1A mRNA (PMID 28628672)
- [INS protein co-treated with Dexamethasone co-treated with 1-Methyl-3-isobutylxanthine co-treated with Indomethacin co-treated with bisphenol A] results in decreased expression of FER1L4 mRNA (PMID 28628672)
- [INS protein co-treated with Dexamethasone co-treated with 1-Methyl-3-isobutylxanthine co-treated with Indomethacin co-treated with bisphenol F] results in decreased expression of FERMT1 mRNA (PMID 28628672)
- [INS protein co-treated with Dexamethasone co-treated with 1-Methyl-3-isobutylxanthine co-treated with Indomethacin co-treated with bisphenol A] results in increased expression of FES mRNA (PMID 28628672)
- [INS protein co-treated with Dexamethasone co-treated with 1-Methyl-3-isobutylxanthine co-treated with Indomethacin co-treated with bisphenol S] results in decreased expression of FGD4 mRNA (PMID 28628672)
- Dexamethasone promotes the reaction [NR1I2 protein binds to FGF21 promoter] (PMID 28088388)
- Mifepristone inhibits the reaction [Dexamethasone results in increased expression of FGF21 mRNA] (PMID 28088388)
- NR1I2 protein affects the reaction [Dexamethasone results in increased expression of FGF21 mRNA] (PMID 28088388)
- [INS protein co-treated with Dexamethasone co-treated with 1-Methyl-3-isobutylxanthine co-treated with Indomethacin co-treated with bisphenol F] results in increased expression of FGF4 mRNA (PMID 28628672)
- [INS protein co-treated with Dexamethasone co-treated with 1-Methyl-3-isobutylxanthine co-treated with Indomethacin co-treated with bisphenol S] results in decreased expression of FGFR1 mRNA (PMID 28628672)
- [INS protein co-treated with Dexamethasone co-treated with 1-Methyl-3-isobutylxanthine co-treated with Indomethacin co-treated with bisphenol A] results in increased expression of FGFR3 mRNA (PMID 28628672)
- [INS protein co-treated with Dexamethasone co-treated with 1-Methyl-3-isobutylxanthine co-treated with Indomethacin co-treated with bisphenol S] results in increased expression of FGFR3 mRNA (PMID 28628672)
- [INS protein co-treated with Dexamethasone co-treated with 1-Methyl-3-isobutylxanthine co-treated with Indomethacin co-treated with bisphenol F] results in decreased expression of FGFRL1 mRNA (PMID 28628672)
- [INS protein co-treated with Dexamethasone co-treated with 1-Methyl-3-isobutylxanthine co-treated with Indomethacin co-treated with bisphenol A] results in decreased expression of FGR mRNA (PMID 28628672)
- [INS protein co-treated with Dexamethasone co-treated with 1-Methyl-3-isobutylxanthine co-treated with Indomethacin co-treated with bisphenol F] results in decreased expression of FH mRNA (PMID 28628672)
- [INS protein co-treated with Dexamethasone co-treated with 1-Methyl-3-isobutylxanthine co-treated with Indomethacin co-treated with bisphenol A] results in decreased expression of FHIP1B mRNA (PMID 28628672)
- [INS protein co-treated with Dexamethasone co-treated with 1-Methyl-3-isobutylxanthine co-treated with Indomethacin co-treated with bisphenol A] results in decreased expression of FHOD1 mRNA (PMID 28628672)
- [INS protein co-treated with Dexamethasone co-treated with 1-Methyl-3-isobutylxanthine co-treated with Indomethacin co-treated with bisphenol S] results in decreased expression of FITM2 mRNA (PMID 28628672)
- [INS protein co-treated with Dexamethasone co-treated with 1-Methyl-3-isobutylxanthine co-treated with Indomethacin co-treated with bisphenol A] results in decreased expression of FJX1 mRNA (PMID 28628672)
- [INS protein co-treated with Dexamethasone co-treated with 1-Methyl-3-isobutylxanthine co-treated with Indomethacin co-treated with bisphenol F] results in decreased expression of FJX1 mRNA (PMID 28628672)
- [INS protein co-treated with Dexamethasone co-treated with 1-Methyl-3-isobutylxanthine co-treated with Indomethacin co-treated with bisphenol S] results in decreased expression of FJX1 mRNA (PMID 28628672)
- [INS protein co-treated with Dexamethasone co-treated with 1-Methyl-3-isobutylxanthine co-treated with Indomethacin co-treated with bisphenol F] results in increased expression of FKBP15 mRNA (PMID 28628672)
- [INS protein co-treated with Dexamethasone co-treated with 1-Methyl-3-isobutylxanthine co-treated with Indomethacin co-treated with bisphenol A] results in decreased expression of FKBP1A mRNA (PMID 28628672)
- [INS protein co-treated with Dexamethasone co-treated with 1-Methyl-3-isobutylxanthine co-treated with Indomethacin co-treated with bisphenol A] results in increased expression of FKBP1B mRNA (PMID 28628672)
- [INS protein co-treated with Dexamethasone co-treated with 1-Methyl-3-isobutylxanthine co-treated with Indomethacin co-treated with bisphenol F] results in increased expression of FKBP1B mRNA (PMID 28628672)
- 17 alpha-Hydroxyprogesterone Caproate inhibits the reaction [Dexamethasone results in increased expression of FKBP5 mRNA] (PMID 19255438)
- aurin inhibits the reaction [Dexamethasone results in increased expression of FKBP5 mRNA] (PMID 19255438)
- Ciclopirox inhibits the reaction [Dexamethasone results in increased expression of FKBP5 mRNA] (PMID 19255438)
- Colforsin promotes the reaction [Dexamethasone results in increased expression of FKBP5 mRNA] (PMID 19255438)
- Estradiol inhibits the reaction [Dexamethasone results in increased expression of FKBP5 mRNA] (PMID 23183181)
- [INS protein co-treated with Dexamethasone co-treated with 1-Methyl-3-isobutylxanthine co-treated with Indomethacin co-treated with bisphenol S] results in decreased expression of FKBP5 mRNA (PMID 28628672)
- [INS protein co-treated with Dexamethasone co-treated with 1-Methyl-3-isobutylxanthine co-treated with Indomethacin] results in increased expression of FKBP5 mRNA (PMID 28628672)
- Mifepristone inhibits the reaction [Dexamethasone results in increased expression of FKBP5 mRNA] (PMID 17690134)
- [Mustard Gas results in increased alkylation of Dexamethasone] which results in increased expression of FKBP5 mRNA (PMID 31515601)
- [INS protein co-treated with Dexamethasone co-treated with 1-Methyl-3-isobutylxanthine co-treated with Indomethacin co-treated with bisphenol A] results in increased expression of FKBP7 mRNA (PMID 28628672)
- [INS protein co-treated with Dexamethasone co-treated with 1-Methyl-3-isobutylxanthine co-treated with Indomethacin co-treated with bisphenol F] results in increased expression of FKBP7 mRNA (PMID 28628672)
- [INS protein co-treated with Dexamethasone co-treated with 1-Methyl-3-isobutylxanthine co-treated with Indomethacin co-treated with bisphenol A] results in increased expression of FKBP9 mRNA (PMID 28628672)
- [INS protein co-treated with Dexamethasone co-treated with 1-Methyl-3-isobutylxanthine co-treated with Indomethacin co-treated with bisphenol F] results in increased expression of FKBP9 mRNA (PMID 28628672)
- [INS protein co-treated with Dexamethasone co-treated with 1-Methyl-3-isobutylxanthine co-treated with Indomethacin co-treated with bisphenol S] results in increased expression of FKBP9 mRNA (PMID 28628672)
- [INS protein co-treated with Dexamethasone co-treated with 1-Methyl-3-isobutylxanthine co-treated with Indomethacin co-treated with bisphenol A] results in increased expression of FLI1 mRNA (PMID 28628672)
- [INS protein co-treated with Dexamethasone co-treated with 1-Methyl-3-isobutylxanthine co-treated with Indomethacin co-treated with bisphenol A] results in decreased expression of FLNB mRNA (PMID 28628672)
- [INS protein co-treated with Dexamethasone co-treated with 1-Methyl-3-isobutylxanthine co-treated with Indomethacin co-treated with bisphenol F] results in decreased expression of FLNB mRNA (PMID 28628672)
- [INS protein co-treated with Dexamethasone co-treated with 1-Methyl-3-isobutylxanthine co-treated with Indomethacin co-treated with bisphenol S] results in decreased expression of FLNB mRNA (PMID 28628672)
- [INS protein co-treated with Dexamethasone co-treated with 1-Methyl-3-isobutylxanthine co-treated with Indomethacin co-treated with bisphenol F] results in decreased expression of FLNC mRNA (PMID 28628672)
- [Dexamethasone co-treated with 8-Bromo Cyclic Adenosine Monophosphate co-treated with 1-Methyl-3-isobutylxanthine] results in increased expression of FLOT1 mRNA (PMID 16997883)
- [INS protein co-treated with Dexamethasone co-treated with 1-Methyl-3-isobutylxanthine co-treated with Indomethacin co-treated with bisphenol A] results in decreased expression of FLOT2 mRNA (PMID 28628672)
- [INS protein co-treated with Dexamethasone co-treated with 1-Methyl-3-isobutylxanthine co-treated with Indomethacin co-treated with bisphenol A] results in increased expression of FLRT2 mRNA (PMID 28628672)
- [INS protein co-treated with Dexamethasone co-treated with 1-Methyl-3-isobutylxanthine co-treated with Indomethacin co-treated with bisphenol S] results in increased expression of FLRT2 mRNA (PMID 28628672)
- [INS protein co-treated with Dexamethasone co-treated with 1-Methyl-3-isobutylxanthine co-treated with Indomethacin co-treated with bisphenol F] results in decreased expression of FMNL2 mRNA (PMID 28628672)
- [INS protein co-treated with Dexamethasone co-treated with 1-Methyl-3-isobutylxanthine co-treated with Indomethacin co-treated with bisphenol F] results in decreased expression of FMO1 mRNA (PMID 28628672)
- [INS protein co-treated with Dexamethasone co-treated with 1-Methyl-3-isobutylxanthine co-treated with Indomethacin co-treated with bisphenol A] results in increased expression of FMO3 mRNA (PMID 28628672)
- [INS protein co-treated with Dexamethasone co-treated with 1-Methyl-3-isobutylxanthine co-treated with Indomethacin] results in increased expression of FMO3 mRNA (PMID 28628672)
- [INS protein co-treated with Dexamethasone co-treated with 1-Methyl-3-isobutylxanthine co-treated with Indomethacin co-treated with bisphenol A] results in increased expression of FMO4 mRNA (PMID 28628672)
- [INS protein co-treated with Dexamethasone co-treated with 1-Methyl-3-isobutylxanthine co-treated with Indomethacin co-treated with bisphenol S] results in increased expression of FMO4 mRNA (PMID 28628672)
- [INS protein co-treated with Dexamethasone co-treated with 1-Methyl-3-isobutylxanthine co-treated with Indomethacin co-treated with bisphenol A] results in increased expression of FMOD mRNA (PMID 28628672)
- [INS protein co-treated with Dexamethasone co-treated with 1-Methyl-3-isobutylxanthine co-treated with Indomethacin co-treated with bisphenol F] results in increased expression of FMOD mRNA (PMID 28628672)
- Dexamethasone inhibits the reaction [Particulate Matter results in increased expression of FN1 protein] (PMID 35335934)
- [INS protein co-treated with Dexamethasone co-treated with 1-Methyl-3-isobutylxanthine co-treated with Indomethacin co-treated with bisphenol A] results in decreased expression of FNBP1 mRNA (PMID 28628672)
- [INS protein co-treated with Dexamethasone co-treated with 1-Methyl-3-isobutylxanthine co-treated with Indomethacin co-treated with bisphenol S] results in decreased expression of FNBP1 mRNA (PMID 28628672)
- [INS protein co-treated with Dexamethasone co-treated with 1-Methyl-3-isobutylxanthine co-treated with Indomethacin co-treated with bisphenol A] results in decreased expression of FNBP4 mRNA (PMID 28628672)
- [INS protein co-treated with Dexamethasone co-treated with 1-Methyl-3-isobutylxanthine co-treated with Indomethacin co-treated with bisphenol A] results in increased expression of FNDC3B mRNA (PMID 28628672)
- [INS protein co-treated with Dexamethasone co-treated with 1-Methyl-3-isobutylxanthine co-treated with Indomethacin co-treated with bisphenol A] results in decreased expression of FOSL1 mRNA (PMID 28628672)
- [INS protein co-treated with Dexamethasone co-treated with 1-Methyl-3-isobutylxanthine co-treated with Indomethacin co-treated with bisphenol F] results in increased expression of FOSL2 mRNA (PMID 28628672)
- [INS protein co-treated with Dexamethasone co-treated with 1-Methyl-3-isobutylxanthine co-treated with Indomethacin co-treated with bisphenol F] results in increased expression of FOXF2 mRNA (PMID 28628672)
- Mifepristone inhibits the reaction [Dexamethasone results in decreased expression of FOXL2 mRNA] (PMID 34537908)
- Mifepristone inhibits the reaction [Dexamethasone results in decreased expression of FOXL2 protein] (PMID 34537908)
- [Polyribonucleotides results in decreased expression of MIR17 mRNA] inhibits the reaction [Dexamethasone results in decreased expression of FOXL2 mRNA] (PMID 34537908)
- [Polyribonucleotides results in decreased expression of MIR17 mRNA] inhibits the reaction [Dexamethasone results in decreased expression of FOXL2 protein] (PMID 34537908)
- [INS protein co-treated with Dexamethasone co-treated with 1-Methyl-3-isobutylxanthine co-treated with Indomethacin co-treated with bisphenol F] results in increased expression of FOXN2 mRNA (PMID 28628672)
- [INS protein co-treated with Dexamethasone co-treated with 1-Methyl-3-isobutylxanthine co-treated with Indomethacin co-treated with bisphenol F] results in increased expression of FOXN3-AS1 mRNA (PMID 28628672)
- [INS protein co-treated with Dexamethasone co-treated with 1-Methyl-3-isobutylxanthine co-treated with Indomethacin co-treated with bisphenol S] results in increased expression of FOXN3-AS1 mRNA (PMID 28628672)
- 2-(4-morpholinyl)-8-phenyl-4H-1-benzopyran-4-one inhibits the reaction [Dexamethasone inhibits the reaction [sodium bisulfide results in decreased phosphorylation of FOXO1 protein]] (PMID 32404561)
- 5-amino-7-(cyclohexylamino)-1-ethyl-6-fluoro-4-oxo-1,4-dihydroquinoline-3-carboxylic acid inhibits the reaction [Dexamethasone results in increased expression of FOXO1 protein] (PMID 33359579)
- afuresertib affects the reaction [[pomalidomide co-treated with Dexamethasone] affects the phosphorylation of FOXO1 protein] (PMID 29928335)
- Dexamethasone inhibits the reaction [sodium bisulfide results in decreased phosphorylation of FOXO1 protein] (PMID 32404561)
- [INS protein co-treated with Dexamethasone co-treated with 1-Methyl-3-isobutylxanthine co-treated with Indomethacin] results in increased expression of FOXO1 mRNA (PMID 28628672)
- Mifepristone inhibits the reaction [Dexamethasone results in increased expression of FOXO1 protein] (PMID 33359579)
- [pomalidomide co-treated with Dexamethasone] affects the phosphorylation of FOXO1 protein (PMID 29928335)
- [INS protein co-treated with Dexamethasone co-treated with 1-Methyl-3-isobutylxanthine co-treated with Indomethacin co-treated with bisphenol A] results in increased expression of FOXP1 mRNA (PMID 28628672)
- [INS protein co-treated with Dexamethasone co-treated with 1-Methyl-3-isobutylxanthine co-treated with Indomethacin co-treated with bisphenol F] results in increased expression of FOXP1 mRNA (PMID 28628672)
- Dexamethasone inhibits the reaction [TP53 protein binds to FPR1 promoter] (PMID 19037090)
- [INS protein co-treated with Dexamethasone co-treated with 1-Methyl-3-isobutylxanthine co-treated with Indomethacin co-treated with bisphenol A] results in decreased expression of FRMD4A mRNA (PMID 28628672)
- [INS protein co-treated with Dexamethasone co-treated with 1-Methyl-3-isobutylxanthine co-treated with Indomethacin co-treated with bisphenol F] results in decreased expression of FRMD4A mRNA (PMID 28628672)
- [INS protein co-treated with Dexamethasone co-treated with 1-Methyl-3-isobutylxanthine co-treated with Indomethacin co-treated with bisphenol S] results in decreased expression of FRMD4A mRNA (PMID 28628672)
- [INS protein co-treated with Dexamethasone co-treated with 1-Methyl-3-isobutylxanthine co-treated with Indomethacin co-treated with bisphenol A] results in decreased expression of FRMPD4 mRNA (PMID 28628672)
- [INS protein co-treated with Dexamethasone co-treated with 1-Methyl-3-isobutylxanthine co-treated with Indomethacin co-treated with bisphenol F] results in decreased expression of FRMPD4 mRNA (PMID 28628672)
- [INS protein co-treated with Dexamethasone co-treated with 1-Methyl-3-isobutylxanthine co-treated with Indomethacin] results in increased expression of FRZB mRNA (PMID 28628672)
- [INS protein co-treated with Dexamethasone co-treated with 1-Methyl-3-isobutylxanthine co-treated with Indomethacin co-treated with bisphenol A] results in increased expression of FST mRNA (PMID 28628672)
- [INS protein co-treated with Dexamethasone co-treated with 1-Methyl-3-isobutylxanthine co-treated with Indomethacin co-treated with bisphenol F] results in increased expression of FST mRNA (PMID 28628672)
- [INS protein co-treated with Dexamethasone co-treated with 1-Methyl-3-isobutylxanthine co-treated with Indomethacin co-treated with bisphenol A] results in increased expression of FSTL1 mRNA (PMID 28628672)
- [INS protein co-treated with Dexamethasone co-treated with 1-Methyl-3-isobutylxanthine co-treated with Indomethacin co-treated with bisphenol A] results in increased expression of FTO mRNA (PMID 28628672)
- [INS protein co-treated with Dexamethasone co-treated with 1-Methyl-3-isobutylxanthine co-treated with Indomethacin co-treated with bisphenol F] results in increased expression of FTO mRNA (PMID 28628672)
- [INS protein co-treated with Dexamethasone co-treated with 1-Methyl-3-isobutylxanthine co-treated with Indomethacin co-treated with bisphenol S] results in decreased expression of FTSJ3 mRNA (PMID 28628672)
- [INS protein co-treated with Dexamethasone co-treated with 1-Methyl-3-isobutylxanthine co-treated with Indomethacin co-treated with bisphenol S] results in increased expression of FUBP1 mRNA (PMID 28628672)
- [INS protein co-treated with Dexamethasone co-treated with 1-Methyl-3-isobutylxanthine co-treated with Indomethacin co-treated with bisphenol A] results in increased expression of FUT8 mRNA (PMID 28628672)
- [INS protein co-treated with Dexamethasone co-treated with 1-Methyl-3-isobutylxanthine co-treated with Indomethacin co-treated with bisphenol F] results in increased expression of FUT8 mRNA (PMID 28628672)
- [INS protein co-treated with Dexamethasone co-treated with 1-Methyl-3-isobutylxanthine co-treated with Indomethacin co-treated with bisphenol S] results in increased expression of FUT8 mRNA (PMID 28628672)
- [INS protein co-treated with Dexamethasone co-treated with 1-Methyl-3-isobutylxanthine co-treated with Indomethacin co-treated with bisphenol A] results in increased expression of FUT8-AS1 mRNA (PMID 28628672)
- [INS protein co-treated with Dexamethasone co-treated with 1-Methyl-3-isobutylxanthine co-treated with Indomethacin co-treated with bisphenol A] results in increased expression of FUZ mRNA (PMID 28628672)
- [INS protein co-treated with Dexamethasone co-treated with 1-Methyl-3-isobutylxanthine co-treated with Indomethacin co-treated with bisphenol F] results in increased expression of FUZ mRNA (PMID 28628672)
- [INS protein co-treated with Dexamethasone co-treated with 1-Methyl-3-isobutylxanthine co-treated with Indomethacin co-treated with bisphenol F] results in increased expression of FXN mRNA (PMID 28628672)
- [INS protein co-treated with Dexamethasone co-treated with 1-Methyl-3-isobutylxanthine co-treated with Indomethacin co-treated with bisphenol S] results in increased expression of FXN mRNA (PMID 28628672)
- [INS protein co-treated with Dexamethasone co-treated with 1-Methyl-3-isobutylxanthine co-treated with Indomethacin co-treated with bisphenol A] results in decreased expression of FXYD5 mRNA (PMID 28628672)
- [INS protein co-treated with Dexamethasone co-treated with 1-Methyl-3-isobutylxanthine co-treated with Indomethacin co-treated with bisphenol F] results in decreased expression of FYTTD1 mRNA (PMID 28628672)
- [INS protein co-treated with Dexamethasone co-treated with 1-Methyl-3-isobutylxanthine co-treated with Indomethacin co-treated with bisphenol A] results in increased expression of FZD1 mRNA (PMID 28628672)
- [INS protein co-treated with Dexamethasone co-treated with 1-Methyl-3-isobutylxanthine co-treated with Indomethacin co-treated with bisphenol F] results in increased expression of FZD1 mRNA (PMID 28628672)
- [INS protein co-treated with Dexamethasone co-treated with 1-Methyl-3-isobutylxanthine co-treated with Indomethacin co-treated with bisphenol S] results in increased expression of FZD1 mRNA (PMID 28628672)
- [INS protein co-treated with Dexamethasone co-treated with 1-Methyl-3-isobutylxanthine co-treated with Indomethacin co-treated with bisphenol A] results in increased expression of FZD2 mRNA (PMID 28628672)
- [INS protein co-treated with Dexamethasone co-treated with 1-Methyl-3-isobutylxanthine co-treated with Indomethacin co-treated with bisphenol F] results in increased expression of FZD2 mRNA (PMID 28628672)
- [INS protein co-treated with Dexamethasone co-treated with 1-Methyl-3-isobutylxanthine co-treated with Indomethacin co-treated with bisphenol S] results in decreased expression of FZD2 mRNA (PMID 28628672)
- [INS protein co-treated with Dexamethasone co-treated with 1-Methyl-3-isobutylxanthine co-treated with Indomethacin] results in increased expression of FZD4 mRNA (PMID 28628672)
- [INS protein co-treated with Dexamethasone co-treated with 1-Methyl-3-isobutylxanthine co-treated with Indomethacin co-treated with bisphenol A] results in increased expression of FZD5 mRNA (PMID 28628672)
- [INS protein co-treated with Dexamethasone co-treated with 1-Methyl-3-isobutylxanthine co-treated with Indomethacin co-treated with bisphenol A] results in increased expression of FZD7 mRNA (PMID 28628672)
- [INS protein co-treated with Dexamethasone co-treated with 1-Methyl-3-isobutylxanthine co-treated with Indomethacin co-treated with bisphenol A] results in decreased expression of FZD9 mRNA (PMID 28628672)
- [INS protein co-treated with Dexamethasone co-treated with 1-Methyl-3-isobutylxanthine co-treated with Indomethacin] results in increased expression of G0S2 mRNA (PMID 28628672)
- [Mifepristone co-treated with Dexamethasone] results in decreased expression of G6PC1 mRNA (PMID 34273429)
- Mifepristone inhibits the reaction [Dexamethasone results in increased expression of G6PC1 protein] (PMID 34273429)
- monobutyl phthalate inhibits the reaction [Dexamethasone results in increased expression of G6PC1 protein] (PMID 34273429)
- NR3C1 protein promotes the reaction [Dexamethasone results in increased expression of G6PC2 mRNA] (PMID 27300767)
- [INS protein co-treated with Dexamethasone co-treated with 1-Methyl-3-isobutylxanthine co-treated with Indomethacin co-treated with bisphenol S] results in increased expression of GABARAP mRNA (PMID 28628672)
- Dexamethasone results in increased activity of [GABRA1 protein binds to GABRB3 protein binds to GABRG2 protein] (PMID 9316872)
- [INS protein co-treated with Dexamethasone co-treated with 1-Methyl-3-isobutylxanthine co-treated with Indomethacin co-treated with bisphenol S] results in decreased expression of GABRE mRNA (PMID 28628672)
